Bop1 (MGI:MGI:1334460)
GO-CAM causal activity model. Organism: Mus musculus.

Annotated activities:
- Bop1 acts causally upstream of or within rRNA processing [PMID 10891491]
- Bop1 acts causally upstream of or within ribosomal large subunit biogenesis [PMID 10891491]
- Bop1 has protein binding; input Pes1 [PMID 15225545]
- Bop1 has ribonucleoprotein complex binding [PMID 10891491]
Other statements:
- Bop1 (part of PeBoW complex) [GO_REF:0000008]
- Bop1 (part of ribonucleoprotein complex) [PMID 18809582]